EC 1.1.1.51: 3(or 17)beta-hydroxysteroid dehydrogenase (BRENDA) (part 3 of 4)

Kenmogne, L.C.; Maltais, R.; Poirier, D. Synthesis of a dansyl-labeled inhibitor of 17beta-hydroxysteroid dehydrogenase type 3 for optical imaging (2016), Bioorg. Med. Chem. Lett., 26, 2179-2183.
Organisms: Homo sapiens
Natural substrates and products: testosterone + NADP+ <=> androstenedione + NADPH + H+
Cofactors: NADP+; NADPH
Inhibitors (-): (3a,5a)-3-[[(2R,5S)-4-[[5-(dimethylamino)naphthalen-1-yl]sulfonyl]-2,5-dimethylpiperazin-1-yl]methyl]-17-methylideneandrostan-3-ol; (3alpha,5alpha)-3-([(2R,5S)-2,5-dimethyl-4-[2-(trifluoromethyl)benzene-1-sulfonyl]piperazin-1-yl]methyl)-3-hydroxyandrostan-17-one (i.e. RM-532-105)
IC50: 0.000085 mM for (3alpha,5alpha)-3-([(2R,5S)-2,5-dimethyl-4-[2-(trifluoromethyl)benzene-1-sulfonyl]piperazin-1-yl]methyl)-3-hydroxyandrostan-17-one (pH and temperature not specified in the publication); 0.000262 mM for (3a,5a)-3-[[(2R,5S)-4-[[5-(dimethylamino)naphthalen-1-yl]sulfonyl]-2,5-dimethylpiperazin-1-yl]methyl]-17-methylideneandrostan-3-ol (pH and temperature not specified in the publication)
Source tissue: LNCaP cell
Application: drug development (the steroidogenic enzyme 17beta-hydroxysteroid dehydrogenase type 3 (17beta-HSD3) is a therapeutic target in the management of androgen-sensitive diseases such as prostate cancer and benign prostate hyperplasia)
Names used: 17beta-HSD3; 17beta-hydroxysteroid dehydrogenase type 3

Flanagan, J.U.; Atwell, G.J.; Heinrich, D.M.; Brooke, D.G.; Silva, S.; Rigoreau, L.J.; Trivier, E.; Turnbull, A.P.; Raynham, T.; Jamieson, S.M.; Denny, W.A. Morpholylureas are a new class of potent and selective inhibitors of the type 5 17-beta-hydroxysteroid dehydrogenase (AKR1C3) (2014), Bioorg. Med. Chem., 22, 967-977.
Organisms: Homo sapiens
Protein: AKR1C3 (P42330)
Natural substrates and products: testosterone + NADP+ -> androstenedione + NADPH + H+
Cofactors: NADP+; NADPH
Inhibitors (-): (4-(2,4-dichlorophenyl)piperazin-1-yl)(morpholino)methanone; (4-(2-chlorophenyl)piperazin-1-yl)(morpholino)methanone; (4-(2-methoxyphenyl)piperazin-1-yl)(morpholino)methanone; (4-(3-chlorophenyl)piperazin-1-yl)(morpholino)methanone; (4-(4-(methylsulfonyl)phenyl)piperazin-1-yl)(morpholino)methanone; (4-(4-bromophenyl)piperazin-1-yl)(morpholino)methanone; (4-(4-chloro-2-(hydroxymethyl)phenyl)piperazin-1-yl)(morpholino)methanone; (4-(4-chloro-2-methylphenyl)piperazin-1-yl)(morpholino)methanone; (4-(4-chlorobenzoyl)piperazin-1-yl)(morpholino)methanone; (4-(4-chlorobenzyl)piperazin-1-yl)(morpholino)methanone; (4-(4-chlorophenyl)-1,4-diazepan-1-yl)(morpholino)methanone; (4-(4-chlorophenyl)piperazin-1-yl)(1-oxido-4-thiomorpholino)methanone; (4-(4-chlorophenyl)piperazin-1-yl)(3,4-dihydroisoquinolin-2(1H)-yl)methanone; (4-(4-chlorophenyl)piperazin-1-yl)(4-(2-hydroxyethyl)piperazin-1-yl)methanone; (4-(4-chlorophenyl)piperazin-1-yl)(4-methylpiperazin-1-yl)methanone; (4-(4-chlorophenyl)piperazin-1-yl)(cyclohexyl)methanone; (4-(4-chlorophenyl)piperazin-1-yl)(morpholino)methanethione; (4-(4-chlorophenyl)piperazin-1-yl)(morpholino)methanone; (4-(4-chlorophenyl)piperazin-1-yl)(phenyl)methanone; (4-(4-chlorophenyl)piperazin-1-yl)(piperidin-1-yl)methanone; (4-(4-chlorophenyl)piperazin-1-yl)(pyridin-4-yl)methanone; (4-(4-chlorophenyl)piperazin-1-yl)(tetrahydro-2H-pyran-4-yl)methanone; (4-(4-chlorophenyl)piperazin-1-yl)(thiomorpholino)methanone; (4-(4-ethynylphenyl)piperazin-1-yl)(morpholino)methanone; (4-(4-fluorophenyl)piperazin-1-yl)(morpholino)methanone; (4-(4-iodophenyl)piperazin-1-yl)(morpholino)methanone; (4-(4-methoxyphenyl)piperazin-1-yl)(morpholino)methanone; (4-(6-bromopyridin-2-yl)piperazin-1-yl)(morpholino)methanone; (4-(6-chloropyridin-3-yl)piperazin-1-yl)(morpholino)methanone; (4-(biphenyl-4-yl)piperazin-1-yl)(morpholino)methanone; (5-(4-chlorophenyl)-2,5-diazabicyclo[2.2.1]heptan-2-yl)(morpholino)methanone; (S)-ibuprofen; 1-(4-(4-(4-chlorophenyl)piperazine-1-carbonyl)piperazin-1-yl)-2-hydroxyethanone; 1-(4-(4-chlorophenyl)piperazine-1-carbonyl)piperidine-4-carboxylic acid; 3-(4-(morpholine-4-carbonyl)piperazin-1-yl)benzamide; 4-((4-(4-chlorophenyl)piperazin-1-yl)sulfonyl)morpholine; 4-(4-(morpholine-4-carbonyl)piperazin-1-yl)benzamide; 4-(4-(morpholine-4-carbonyl)piperazin-1-yl)benzoic acid; 4-(4-chlorophenyl)-N-cyclohexylpiperazine-1-carboxamide; 4-(4-chlorophenyl)-N-phenylpiperazine-1-carboxamide; 4-[4-(4-chlorophenyl)piperazine-1-carbonyl]-thiomorpholine-1,1-dione; Flufenamic acid; flurbiprofen; indomethacin; Meclofenamic acid; methyl 4-(4-(morpholine-4-carbonyl)piperazin-1-yl)benzoate; high-throughput screening, a series of non-carboxylate morpholino(phenylpiperazin-1-yl)methanones are prepared by palladium-catalysed coupling of substituted phenyl or pyridyl bromides with morpholino(piperazin-1-yl)methanone, and are shown to be potent and very isoform-selective inhibitors of AKR1C3, competitive fluorescence assay, structure-activity relationships, overview; morpholino(4-(2-(trifluoromethyl)phenyl)piperazin-1-yl)methanone; morpholino(4-(4-nitrophenyl)piperazin-1-yl)methanone; morpholino(4-(naphthalen-2-yl)piperazin-1-yl)methanone; morpholino(4-(o-tolyl)piperazin-1-yl)methanone; morpholino(4-(p-tolyl)piperazin-1-yl)methanone; morpholino(4-(quinolin-3-yl)piperazin-1-yl)methanone; morpholino(4-phenylpiperazin-1-yl)methanone; morpholino-(4-(4-(trifluoromethyl)phenyl)piperazin-1-yl)methanone; N,N-dimethyl-4-(4-(morpholine-4-carbonyl)piperazin-1-yl)benzamide; N-(4-(4-(morpholine-4-carbonyl)piperazin-1-yl)phenyl)acetamide; N-(4-(4-(morpholine-4-carbonyl)piperazin-1-yl)phenyl)methanesulfonamide; N-methyl-4-(4-(morpholine-4-carbonyl)piperazin-1-yl)benzamide; naproxen; thiomorpholine
Source tissue: HCT-116 cell
pH optimum: 7.2 (assay at)
Temperature optimum: 37 °C (assay at)
Crystal structure: enzyme with inhibitor (4-(4-chlorophenyl)piperazin-1-yl)(morpholino)methanone bound in the actie site, X-ray diffraction structure determination and analysis, docking study and modelling
Names used: AKR1C3; type 5 17-beta-hydroxysteroid dehydrogenase

Yu, Y.; Liu, C.; Wang, B.; Li, Y.; Zhang, H. Characterization of 3,17beta-hydroxysteroid dehydrogenase in Comamonas testosteroni (2015), Chem. Biol. Interact., 234, 221-228.
Organisms: Comamonas testosteroni, Comamonas testosteroni ATCC 119960
Protein: P19871 [Comamonas testosteroni, Comamonas testosteroni ATCC 119960]
Natural substrates and products: the wild-type strain ATCC 119960 degrades steroids, such as testosterone, estradiol, or cholesterol, differences in the enzyme mutant strains, overview [Comamonas testosteroni, Comamonas testosteroni ATCC 119960]; testosterone + NADP+ <=> androstenedione + NADPH + H+ [Comamonas testosteroni, Comamonas testosteroni ATCC 119960]
Cofactors: NADP+ [Comamonas testosteroni]; NADPH [Comamonas testosteroni]
Function: malfunction (compared to the wild-type Comamonas testosteroni, degradation ability of testosterone and cholesterol is almost lost, and degradation of estradiol is decreased in the 3,17beta-HSD knockout mutant. Degradation of testosterone and cholesterol is obviously increased in the 3,17beta-HSD overexpression mutant. The growths in the medium with testosterone, cholesterol or estradiol are impaired in 3,17beta-HSD knockout mutant) [Comamonas testosteroni]; metabolism (Comamonas testosteroni strain ATCC11996 is a gram-negative bacterium which can use steroids as carbon and energy source. 3,17beta-HSD is an enzyme which is involved in the complete oxidative degradation of the steroid skeleton, induced in the presence of these compounds in the culture medium) [Comamonas testosteroni]
Expression: up-regulated (3,17beta-HSD gene expression is induced by testosterone, but not by estradiol and cholesterol) [Comamonas testosteroni]
Variants: construction of a betahsd knockout mutant of Comamonas testosteroni by homologous integration, and preparation of 3,17b-HSD gene high expression mutant [Comamonas testosteroni]
Cloning: gene betahsd, sequence comparisons, cloning and location of the TSS and promoter (126 bp) of the 3,17beta-HSD gene, recombinant expression of His-tagged wild-type and mutant enzymes in Escherichia coli strain BL21 (DE3) [Comamonas testosteroni]
Names used: 3,17beta-HSD [Comamonas testosteroni]; 3,17beta-hydroxysteroid dehydrogenase [Comamonas testosteroni]; betahsd [Comamonas testosteroni]

Li, M.; Xiong, G.; Maser, E. A novel transcriptional repressor PhaR for the steroid-inducible expression of the 3,17beta-hydroxysteroid dehydrogenase gene in Comamonas testosteroni ATCC11996 (2013), Chem.-Biol. Interact., 202, 116-125.
Organisms: Comamonas testosteroni, Comamonas testosteroni ATCC 119960
Protein: P19871 [Comamonas testosteroni, Comamonas testosteroni ATCC 119960]
Function: evolution (3,17beta-hydroxysteroid dehydrogenase is a member of the short-chain dehydrogenase/reductase (SDR) superfamily) [Comamonas testosteroni]; PhaR is a repressor that controls 3,17beta-HSD expression, phaR knock-out mutants grow at higher rates and produce more protein in the presence of steroids as carbon source. PhaR also regulates other genes that relate to steroid degradation. Estradiol and cholesterol both cannot induce betahsd gene expression in both wild-type and mutant Comamonas testosteroni [Comamonas testosteroni]; physiological function (3,17beta-hydroxysteroid dehydrogenase is a key enzyme in steroid degradation) [Comamonas testosteroni]
Expression: down-regulated (the transcriptional repressor phaR gene (phaR) locates 2290 bp upstream of the betahsd gene and might bind on a special bhsd promoter domain) [Comamonas testosteroni]; estradiol and cholesterol both cannot induce betahsd gene expression in both wild-type and mutant Comamonas testosteroni [Comamonas testosteroni]; up-regulated (the enzyme expression is induced by testosterone) [Comamonas testosteroni]
Variants: construction of transcriptional repressor PhaR knockout mutants M6 of Comamonas testosteroni, the mutants grow better than wild-type Comamonas testosteroni in the presence of 1 mM testosterone, 0.5 mM estradiol or 0.5 mM cholesterol. phaR Knockout mutants M6 cells are inhibited by estradiol and cholesterol, this inhibition is stronger in M6 cells than in wild-type Comamonas testosteroni [Comamonas testosteroni]
Cloning: gene betahsd, cloning of PhaR and 3,17beta-HSD together with their promoter domains into plasmids pK18 and pUC19 and coexpression in Escherichia coli strain HB101. A 2509 bp DNA fragment, that contains a putative promoter for the bhsd gene (without the phaR gene), is cloned into plasmid pUC2.5-3. The plasmid is transformed into strain HB101 and induced with testosterone. 3,17beta-HSD expression results at a high level, but cannot be further enhanced by testosterone. Recombinant expression of His-tagged enzyme in Escherichia coli strain BL21. Promoter cloning [Comamonas testosteroni]
Purification: recombinant His-tagged enzyme from Escherichia coli strain BL21 by nickel affinity chromatography [Comamonas testosteroni]
Application: environmental protection (transcriptional repressor phaR knockout mutants have better ability to degrade steroids than wild-type Comamonas testosteroni ATCC11996 and might therefore be used in bioremediation) [Comamonas testosteroni]
Names used: 3,17beta-HSD [Comamonas testosteroni]; 3,17beta-hydroxysteroid dehydrogenase [Comamonas testosteroni]; betahsd [Comamonas testosteroni]

Yepuru, M.; Wu, Z.; Kulkarni, A.; Yin, F.; Barrett, C.M.; Kim, J.; Steiner, M.S.; Miller, D.D.; Dalton, J.T.; Narayanan, R. Steroidogenic enzyme AKR1C3 is a novel androgen receptor-selective coactivator that promotes prostate cancer growth (2013), Clin. Cancer Res., 19, 5613-5625.
Organisms: Homo sapiens
Protein: AKR1C3 (P42330)
Natural substrates and products: AKR1C3 physically interacts with the androgen receptor; testosterone + NAD(P)+ <=> androstenedione + NAD(P)H + H+
Cofactors: NAD+; NADH; NADP+; NADPH
Activators (+): R1881 (requires amino acids 1-282 of AKR1C3 to elicit its coactivation, inhibitor GTx-560 requires the full-length AKR1C3 to bind and inhibit R1881-induced activity)
Inhibitors (-): GTx-560 (competitively and selectively inhibits AKR1C3-dependent androgen receptor transactivation. GTx-560 completely blocks the formation of testosterone from androstenedione, indicating the ability of AKR1C3 inhibitors, unlike 5alpha-reductase inhibitors, to reduce testosterone levels); small-molecule inhibitors inhibit both the enzymatic and coactivator functions of AKR1C3 resulting in androgen-dependent prostate cancer and CRPC regression. No inhibition by indomethacin
Function: evolution (the enzyme belongs to the AKR1C family); malfunction (AKR1C3 siRNA reduces androgen receptor signaling in VCaP cells. Small-molecule inhibitors inhibit both the enzymatic and coactivator functions of AKR1C3 resulting in androgen-dependent prostate cancer and CRPC regression); physiological function (castration-resistant prostate cancer may occur by several mechanisms including the upregulation of androgen receptor, coactivators, and steroidogenic enzymes, including aldo keto reductase 1C3 (AKR1C3). AKR1C3 converts weaker 17-keto androgenic precursors to more potent 17-hydroxy androgens and is consistently the major upregulated gene in castration-resistant prostate cancer, CRPC. AKR1C3 enhances androgen signaling and prostate cancer xenograft growth. AKR1C3 is a receptor- and tissue-selective pharmacologically targetable coactivator that promotes prostate cancer growth, AKR1C3-dependent R1881-induced androgen receptor transactivation in HEK-293 cells)
Source tissue: LNCaP cell; prostate cancer cell; VCaP cell
Variants: AKR1C3 siRNA reduces androgen receptor signaling in VCaP cells
Cloning: AKR1C3, quantitative enzyme expression analysis by real-time PCR, recombinant expression in HEK-293 cells
Names used: AKR1C3; aldo keto reductase 1C3

Aceves-Ramos, A.; de la Torre, P.; Hinojosa, L.; Ponce, A.; Garcํa-Villegas, R.; Laclette, J.P.; Bobes, R.J.; Romano, M.C. Cloning, characterization and functional expression of Taenia solium 17 beta-hydroxysteroid dehydrogenase (2014), Gen. Comp. Endocrinol., 203, 186-192.
Organisms: Taenia solium
Natural substrates and products: poor activity with estrone; testosterone + NADP+ <=> androstenedione + NADPH + H+
Cofactors: NADP+; NADPH
Function: evolution (enzyme Tsol-17betaHSD belongs to the short-chain dehydrogenase/reductase (SDR) protein superfamily, it shares motifs and activity with the type 3 enzyme of some other species); physiological function (17beta-hydroxysteroid dehydrogenases (17beta-HSD) are key enzymes involved in the formation (reduction) and inactivation (oxidation) of sex steroids. Taenia solium cysticerci are able to synthesize sex steroid hormones in vitro when precursors are provided in the culture medium)
Source tissue: cyst
Cloning: cloning by in silico blast searches in the Taenia solium genome database and RT-PCR, DNA and amino acid sequence determination and analysis, sequence comparisons and phylogenetic analysis, transient recombinant expression in HEK-293T cells
Names used: 17beta-HSD; 17beta-hydroxysteroid dehydrogenases

Endo, S.; Noda, M.; Ikari, A.; Tatematsu, K.; El-Kabbani, O.; Hara, A.; Kitade, Y.; Matsunaga, T. Characterization of hamster NAD+-dependent 3(17)beta-hydroxysteroid dehydrogenase belonging to the aldo-keto reductase 1C subfamily (2015), J. Biochem., 158, 425-434.
Organisms: Mesocricetus auratus
Protein: AKR1C35 (A0A097ZMZ1)
Substrates and products: (R)-1,2,3,4-tetrahydro-1-naphthol + NAD+ -> 3,4-dihydronaphthalen-1(2H)-one + NADH + H+ (i.e. R-tetralol); (S)-1,2,3,4-tetrahydro-1-naphthol + NAD+ -> 3,4-dihydronaphthalen-1(2H)-one + NADH + H+ (i.e. S-tetralol); (S)-1,2,3,4-tetrahydro-1-naphthol + NADP+ -> 3,4-dihydronaphthalen-1(2H)-one + NADPH + H+ (i.e. S-tetralol); (S)-1-indanol + NAD+ -> 2,3-dihydro-1H-inden-1-one + NADH + H+; (S)-camphorquinone + NADH + H+ -> ? + NAD+; (S)-camphorquinone + NADPH + H+ -> ? + NADP+; 1-acenaphthenol + NAD+ -> acenaphthylen-1(2H)-one + NADH + H+; 17beta-estradiol + NAD+ -> estrone + NADH + H+; 2-cyclohexen-1-ol + NAD+ -> 2-cyclohexen-1-one + NADH + H+; 3beta-hydroxyprogesterone + NADH + H+ -> ? + NAD+; 4-androstene-3alpha,17beta-diol + NAD+ -> ? + NADH + H+; 5-androstene-3beta,17beta-diol + NAD+ -> ? + NADH + H+; 5alpha-androstan-3alpha-ol-17-one + NAD+ -> 5alpha-androstan-3,17-dione + NADH + H+; 5alpha-androstan-3beta-ol-17-one + NAD+ -> 5alpha-androstan-3,17-dione + NADH + H+; 5alpha-androstane-3alpha,17beta-diol + NAD+ -> ?; 5alpha-dihydrotestosterone + NADH + H+ -> ? + NAD+; 5alpha-pregnan-3alpha-ol-20-one + NAD+ -> 5alpha-pregnan-3,20-dione + NADH + H+; 5alpha-pregnan-3beta-ol-20-one + NAD+ -> 5alpha-pregnan-3,20-dione + NADH + H+; 5beta-androstan-17beta-ol-3-one + NAD+ -> 5beta-androstan-3,17-dione + NADH + H+; 5beta-androstan-3alpha-ol-17-one + NAD+ -> 5beta-androstan-3,17-dione + NADH + H+; 5beta-androstan-3beta-ol-17-one + NADH + H+ -> ? + NAD+; 5beta-androstane-3alpha,17beta-diol + NAD+ -> ?; 5beta-androstane-3beta,17beta-diol + NAD+ -> ?; 5beta-dihydrotestosterone + NADH + H+ -> ? + NAD+; 5beta-pregnan-20alpha-ol-3-one + NAD+ -> 5beta-pregnan-3,20-dione + NADH + H+; 5beta-pregnan-3beta,21-diol-20-one + NAD+ -> ?; 5beta-pregnan-3beta,21-diol-20-one + NADH + H+ -> ? + NAD+; 5beta-pregnan-3beta-ol-20-one + NAD+ -> 5beta-pregnan-3,20-dione + NADH + H+; alpha-3-hydroxyhexobarbital + NAD+ -> ?; beta-3-hydroxyhexobarbital + NAD+ -> ?; beta-ionol + NAD+ -> (3E)-4-(2,6,6-trimethylcyclohex-1-en-1-yl)but-3-en-2-one + NADH + H+; cis-benzene dihydrodiol + NAD+ -> ?; cyclohexanol + NAD+ -> ?; dehydroepiandrosterone + NADH + H+ -> ? + NAD+; farnesol + NAD+ -> farnesal + NADH + H+; geraniol + NAD+ -> geranial + NADH + H+; geranylgeraniol + NAD+ -> geranylgeranial + NADH + H+; the enzyme AKR1C35 efficiently oxidizes various 3beta- and 17beta-hydroxysteroids, including biologically active 3beta-hydroxy-5alpha/beta-dihydro-C19/C21-steroids, dehydroepiandrosterone, and 17beta-estradiol, substrate specificity, detailed overview. Val54 plays a critical role in non-/recognition of the steroidal substrates. Reaction products identification by thin-layer chromatography (TLC) and liquid chromatography/mass spectrometry (LC/MS). No activity with 5beta-pregnan-3alpha-ol-20-one, 3alpha-hydroxyprogesterone, 5beta-androstan-3alpha-ol-17-one, 20alpha-hydroxyprogesterone, and 5alpha-pregnan-20alpha-ol-3-one; nerol + NAD+ -> neral + NADH + H+; testosterone + NAD+ -> 4-androstenedione + NADH + H+; trans-benzene dihydrodiol + NAD+ -> ?
Cofactors: the enzyme shows high preference for NAD+ compared with NADP+; NAD+ (conserved residues Gln270 and Glu276 are critical residues for the NAD+ specificity); NADH; NADP+; NADPH
Inhibitors (-): 7-hydroxyflavone; chrysin; galangin; genistein; Hexestrol; hinokitiol; lithocholic acid; Phenolphthalein; quercetin; zearalenone
Ki: 0.00011 mM for chrysin (pH 7.4, 25°C, recombinant enzyme); 0.00011 mM for 7-hydroxyflavone (pH 7.4, 25°C, recombinant enzyme); 0.00039 mM for lithocholic acid (pH 7.4, 25°C, recombinant enzyme); 0.00046 mM for quercetin (pH 7.4, 25°C, recombinant enzyme); 0.00054 mM for Hexestrol (pH 7.4, 25°C, recombinant enzyme); 0.00055 mM for genistein (pH 7.4, 25°C, recombinant enzyme); 0.00069 mM for galangin (pH 7.4, 25°C, recombinant enzyme); 0.0033 mM for zearalenone (pH 7.4, 25°C, recombinant enzyme)
IC50: 0.00092 mM for 7-hydroxyflavone (pH 7.4, 25°C, recombinant enzyme); 0.001 mM for chrysin (pH 7.4, 25°C, recombinant enzyme); 0.0026 mM for quercetin (pH 7.4, 25°C, recombinant enzyme); 0.0042 mM for genistein (pH 7.4, 25°C, recombinant enzyme); 0.0044 mM for lithocholic acid (pH 7.4, 25°C, recombinant enzyme); 0.005 mM for galangin (pH 7.4, 25°C, recombinant enzyme); 0.0065 mM for Hexestrol (pH 7.4, 25°C, recombinant enzyme); 0.015 mM for zearalenone (pH 7.4, 25°C, recombinant enzyme); 0.05 mM for Phenolphthalein (above, pH 7.4, 25°C, recombinant enzyme); 0.05 mM for hinokitiol (above, pH 7.4, 25°C, recombinant enzyme)
KM: Michaelis-Menten kinetics; 0.0004 mM for 17beta-estradiol (pH 7.4, 25°C, recombinant enzyme); 0.0009 mM for 3beta-hydroxyprogesterone (pH 7.4, 25°C, recombinant enzyme); 0.001 mM for geranylgeraniol (pH 7.4, 25°C, recombinant enzyme); 0.001 mM for beta-ionol (pH 7.4, 25°C, recombinant enzyme); 0.0012 mM for farnesol (pH 7.4, 25°C, recombinant enzyme); 0.0012 mM for (S)-1-indanol (pH 7.4, 25°C, recombinant enzyme); 0.0015 mM for (S)-1,2,3,4-tetrahydro-1-naphthol (pH 7.4, 25°C, recombinant enzyme); 0.0025 mM for 5alpha-Androstan-3beta-ol-17-one (pH 7.4, 25°C, recombinant enzyme); 0.0033 mM for 5-androstene-3beta,17beta-diol (pH 7.4, 25°C, recombinant enzyme); 0.0039 mM for 5beta-androstane-3alpha,17beta-diol (pH 7.4, 25°C, recombinant enzyme); 0.0039 mM for 5alpha-pregnan-3beta-ol-20-one (pH 7.4, 25°C, recombinant enzyme); 0.0041 mM for geraniol (pH 7.4, 25°C, recombinant enzyme); 0.0043 mM for dehydroepiandrosterone (pH 7.4, 25°C, recombinant enzyme); 0.0068 mM for 5beta-Pregnan-3beta-ol-20-one (pH 7.4, 25°C, recombinant enzyme); 0.0076 mM for 5alpha-dihydrotestosterone (pH 7.4, 25°C, recombinant enzyme); 0.0081 mM for testosterone (pH 7.4, 25°C, recombinant enzyme); 0.0081 mM for 4-androstene-3alpha,17beta-diol (pH 7.4, 25°C, recombinant enzyme); 0.0097 mM for cis-benzene dihydrodiol (pH 7.4, 25°C, recombinant enzyme); 0.011 mM for nerol (pH 7.4, 25°C, recombinant enzyme); 0.011 mM for trans-benzene dihydrodiol (pH 7.4, 25°C, recombinant enzyme); 0.013 mM for 5beta-dihydrotestosterone (pH 7.4, 25°C, recombinant enzyme); 0.014 mM for alpha-3-hydroxyhexobarbital (pH 7.4, 25°C, recombinant enzyme); 0.015 mM for 5beta-androstane-3beta,17beta-diol (pH 7.4, 25°C, recombinant enzyme); 0.015 mM for 5beta-pregnan-3beta,21-diol-20-one (pH 7.4, 25°C, recombinant enzyme); 0.017 mM for NADH (pH 7.4, 25°C, with substrate S-camphorquinone); 0.023 mM for 1-Acenaphthenol (pH 7.4, 25°C, recombinant enzyme); 0.023 mM for NAD+ (pH 7.4, 25°C, with substrate S-tetralol); 0.026 mM for 2-Cyclohexen-1-ol (pH 7.4, 25°C, recombinant enzyme); 0.028 mM for (R)-1,2,3,4-tetrahydro-1-naphthol (pH 7.4, 25°C, recombinant enzyme); 0.04 mM for beta-3-hydroxyhexobarbital (pH 7.4, 25°C, recombinant enzyme); 0.046 mM for 5beta-androstan-3beta-ol-17-one (pH 7.4, 25°C, recombinant enzyme); 0.074 mM for Cyclohexanol (pH 7.4, 25°C, recombinant enzyme); 2.4 mM for NADP+ (pH 7.4, 25°C, with substrate S-camphorquinone)
kcat: 0.0028 s-1 for 5beta-Pregnan-3beta-ol-20-one (pH 7.4, 25°C, recombinant enzyme); 0.0043 s-1 for 5beta-pregnan-3beta,21-diol-20-one (pH 7.4, 25°C, recombinant enzyme); 0.0078 s-1 for testosterone (pH 7.4, 25°C, recombinant enzyme); 0.008 s-1 for geranylgeraniol (pH 7.4, 25°C, recombinant enzyme); 0.009 s-1 for Cyclohexanol (pH 7.4, 25°C, recombinant enzyme); 0.01 s-1 for dehydroepiandrosterone (pH 7.4, 25°C, recombinant enzyme); 0.012 s-1 for 5beta-androstane-3alpha,17beta-diol (pH 7.4, 25°C, recombinant enzyme); 0.013 s-1 for 5alpha-pregnan-3beta-ol-20-one (pH 7.4, 25°C, recombinant enzyme); 0.018 s-1 for farnesol (pH 7.4, 25°C, recombinant enzyme); 0.018 s-1 for alpha-3-hydroxyhexobarbital (pH 7.4, 25°C, recombinant enzyme); 0.022 s-1 for 17beta-estradiol (pH 7.4, 25°C, recombinant enzyme); 0.022 s-1 for 1-Acenaphthenol (pH 7.4, 25°C, recombinant enzyme); 0.022 s-1 for 5beta-androstan-3beta-ol-17-one (pH 7.4, 25°C, recombinant enzyme); 0.022 s-1 for beta-ionol (pH 7.4, 25°C, recombinant enzyme); 0.022 s-1 for (R)-1,2,3,4-tetrahydro-1-naphthol (pH 7.4, 25°C, recombinant enzyme); 0.023 s-1 for geraniol (pH 7.4, 25°C, recombinant enzyme); 0.023 s-1 for nerol (pH 7.4, 25°C, recombinant enzyme); 0.025 s-1 for cis-benzene dihydrodiol (pH 7.4, 25°C, recombinant enzyme); 0.025 s-1 for (S)-1,2,3,4-tetrahydro-1-naphthol (pH 7.4, 25°C, recombinant enzyme); 0.025 s-1 for beta-3-hydroxyhexobarbital (pH 7.4, 25°C, recombinant enzyme); 0.027 s-1 for 5alpha-Androstan-3beta-ol-17-one (pH 7.4, 25°C, recombinant enzyme); 0.028 s-1 for (S)-1-indanol (pH 7.4, 25°C, recombinant enzyme); 0.032 s-1 for 5beta-dihydrotestosterone (pH 7.4, 25°C, recombinant enzyme); 0.033 s-1 for trans-benzene dihydrodiol (pH 7.4, 25°C, recombinant enzyme); 0.036 s-1 for 5beta-androstane-3beta,17beta-diol (pH 7.4, 25°C, recombinant enzyme); 0.04 s-1 for 2-Cyclohexen-1-ol (pH 7.4, 25°C, recombinant enzyme); 0.043 s-1 for 5-androstene-3beta,17beta-diol (pH 7.4, 25°C, recombinant enzyme); 0.043 s-1 for 4-androstene-3alpha,17beta-diol (pH 7.4, 25°C, recombinant enzyme); 0.056 s-1 for 3beta-hydroxyprogesterone (pH 7.4, 25°C, recombinant enzyme); 0.057 s-1 for 5alpha-dihydrotestosterone (pH 7.4, 25°C, recombinant enzyme); 0.1 s-1 for NADH (pH 7.4, 25°C, with substrate S-camphorquinone); 0.11 s-1 for NAD+ (pH 7.4, 25°C, with substrate S-tetralol); 0.15 s-1 for NADP+ (pH 7.4, 25°C, with substrate S-camphorquinone)
kcat/KM: 0.063 mM-1 s-1 for NADP+ (pH 7.4, 25°C, with substrate S-camphorquinone); 0.117 mM-1 s-1 for Cyclohexanol (pH 7.4, 25°C, recombinant enzyme); 0.28 mM-1 s-1 for 5beta-pregnan-3beta,21-diol-20-one (pH 7.4, 25°C, recombinant enzyme); 0.42 mM-1 s-1 for 5beta-Pregnan-3beta-ol-20-one (pH 7.4, 25°C, recombinant enzyme); 0.47 mM-1 s-1 for 5beta-androstan-3beta-ol-17-one (pH 7.4, 25°C, recombinant enzyme); 0.6 mM-1 s-1 for 5beta-dihydrotestosterone (pH 7.4, 25°C, recombinant enzyme); 0.63 mM-1 s-1 for beta-3-hydroxyhexobarbital (pH 7.4, 25°C, recombinant enzyme); 0.78 mM-1 s-1 for (R)-1,2,3,4-tetrahydro-1-naphthol (pH 7.4, 25°C, recombinant enzyme); 0.95 mM-1 s-1 for 1-Acenaphthenol (pH 7.4, 25°C, recombinant enzyme); 1.3 mM-1 s-1 for alpha-3-hydroxyhexobarbital (pH 7.4, 25°C, recombinant enzyme); 1.55 mM-1 s-1 for 2-Cyclohexen-1-ol (pH 7.4, 25°C, recombinant enzyme); 2.17 mM-1 s-1 for nerol (pH 7.4, 25°C, recombinant enzyme); 2.33 mM-1 s-1 for dehydroepiandrosterone (pH 7.4, 25°C, recombinant enzyme); 2.5 mM-1 s-1 for cis-benzene dihydrodiol (pH 7.4, 25°C, recombinant enzyme); 2.5 mM-1 s-1 for 5beta-androstane-3beta,17beta-diol (pH 7.4, 25°C, recombinant enzyme); 2.83 mM-1 s-1 for 5alpha-dihydrotestosterone (pH 7.4, 25°C, recombinant enzyme); 3 mM-1 s-1 for trans-benzene dihydrodiol (pH 7.4, 25°C, recombinant enzyme); 3 mM-1 s-1 for 5beta-androstane-3alpha,17beta-diol (pH 7.4, 25°C, recombinant enzyme); 3.33 mM-1 s-1 for 5alpha-pregnan-3beta-ol-20-one (pH 7.4, 25°C, recombinant enzyme); 3.5 mM-1 s-1 for testosterone (pH 7.4, 25°C, recombinant enzyme); 5 mM-1 s-1 for NAD+ (pH 7.4, 25°C, with substrate S-tetralol); 5.5 mM-1 s-1 for 4-androstene-3alpha,17beta-diol (pH 7.4, 25°C, recombinant enzyme); 5.67 mM-1 s-1 for geraniol (pH 7.4, 25°C, recombinant enzyme); 6 mM-1 s-1 for NADH (pH 7.4, 25°C, with substrate S-camphorquinone); 7.67 mM-1 s-1 for geranylgeraniol (pH 7.4, 25°C, recombinant enzyme); 9.67 mM-1 s-1 for 5-androstene-3beta,17beta-diol (pH 7.4, 25°C, recombinant enzyme); 10.67 mM-1 s-1 for 5alpha-Androstan-3beta-ol-17-one (pH 7.4, 25°C, recombinant enzyme); 14.17 mM-1 s-1 for farnesol (pH 7.4, 25°C, recombinant enzyme); 16.67 mM-1 s-1 for (S)-1,2,3,4-tetrahydro-1-naphthol (pH 7.4, 25°C, recombinant enzyme); 21.67 mM-1 s-1 for beta-ionol (pH 7.4, 25°C, recombinant enzyme); 23.3 mM-1 s-1 for (S)-1-indanol (pH 7.4, 25°C, recombinant enzyme); 63.33 mM-1 s-1 for 3beta-hydroxyprogesterone (pH 7.4, 25°C, recombinant enzyme); 116.7 mM-1 s-1 for 17beta-estradiol (pH 7.4, 25°C, recombinant enzyme)
Function: evolution (enzyme AKR1C35 is a member of the aldoketo reductase (AKR) 1C subfamily in the AKR superfamily); malfunction (mutation of Val54Ala, but not Cys310Phe, significantly impairs the 3beta-hydroxysteroid dehydrogenase enzyme activity, suggesting that Val54 plays a critical role in recognition of the steroidal substrate); physiological function (enzyme AKR1C35 oxidizes various xenobiotic alicyclic alcohols using NAD+)
Localisation: cytosol
Source tissue: adrenal gland (in female hamsters); brain (in female hamsters); colon (in female and male hamsters); heart (in female hamsters); kidney (in female hamsters); liver; liver (in female and male hamsters); lung (in female hamsters); mRNA for AKR1C34 is expressed liver-specific in male hamsters and ubiquitously in female hamsters; ovary; small intestine (in female hamsters); stomach (in female hamsters); testis (in female hamsters)
Variants: C310F (site-directed mutagenesis, the mutation, in analogy to enzyme AKR1C34 sequence, does not affect the enzyme activity of AKR1C35); V54A (site-directed mutagenesis, the mutation, in analogy to enzyme AKR1C34 sequence, impairs the 3beta-hydroxysteroid dehydrogenase activity of AKR1C35)
Subunits: x * 37000, recombinant His-tagged enzyme, SDS-PAGE
Molecular weight: 37000 Da (x * 37000, recombinant His-tagged enzyme, SDS-PAGE)
pH optimum: 9 (substrate oxidation)
Temperature optimum: 25 °C (assay at)
Cloning: gene AKR1C35, cloned from liver, DNA and amino acid sequence determination and analysis, sequence comparisons, recombinant expression of His-tagged wild-type and mutant enzymes in Escherichia coli strain BL21(DE3)pLysS
Purification: recombinant His-tagged wild-type and mutant enzymes from Escherichia coli strain BL21(DE3)pLysS by nickel affinity chromatography, ultrafiltration, and dialysis
Names used: AKR1C35; LOC101842245

Roy, J.; Fournier, M.A.; Maltais, R.; Kenmogne, L.C.; Poirier, D. In vitro and in vivo evaluation of a 3beta-androsterone derivative as inhibitor of 17beta-hydroxysteroid dehydrogenase type 3 (2014), J. Steroid Biochem. Mol. Biol., 141, 44-51.
Organisms: Rattus norvegicus
Natural substrates and products: testosterone + NADP+ -> androstenedione + NADPH + H+
Cofactors: NADP+; NADPH
Inhibitors (-): 1-[(3R,5S,8R,9S,10S,13S,14S)-10,13-dimethyl-2',17-dioxohexadecahydro-3'H-spiro[cyclopenta[a]phenanthrene-3,5'-[1,3]oxazolidin]-3'-yl]-3-(morpholin-4-yl)propan-2-yl cyclohexanecarboxylate (D-5-2); androstenedione; RM-532-105 (3beta-(o-trifluoromethylphenyl-sulfonyl-dimethylpipera-zino)-androsterone, a 3 beta-dimethylpiperazino-ADT sulfonamide derivative. RM-532-105 is a better competitor of labeled enzyme substrate [14C]-4-dione than the unlabeled natural substrate 4-dione (IC50 = 341 and 337 nM) used itself as an inhibitor)
IC50: 0.000026 mM for RM-532-105 (pH 7.4, 37°C, inhibition in recombinant HEK-293 cells overexpressing 17 beta-HSD3, overview); 0.000037-0.000051 mM for 1-[(3R,5S,8R,9S,10S,13S,14S)-10,13-dimethyl-2',17-dioxohexadecahydro-3'H-spiro[cyclopenta[a]phenanthrene-3,5'-[1,3]oxazolidin]-3'-yl]-3-(morpholin-4-yl)propan-2-yl cyclohexanecarboxylate (pH 7.4, 37°C); 0.0001 mM for RM-532-105 (pH 7.4, 37°C, inhibition in wild-type rat testis, overview); 0.000337-0.000341 mM for androstenedione (pH 7.4, 37°C)
Function: physiological function (17beta-hydroxysteroid dehydrogenase type 3 catalyzes the last step in the biosynthesis of the potent androgen testosterone by stereoselectively reducing the C17 ketone of 4-androstene-3,17-dione (4-dione), with NADPH as cofactor)
Localisation: microsome
Source tissue: testis
pH optimum: 7.4 (assay at)
Temperature optimum: 37 °C (assay at)
Names used: 17 beta-HSD3; 17beta-HSD3; 17beta-hydroxysteroid dehydrogenase type 3; HSD17B3

Roy, J.; Fournier, M.A.; Maltais, R.; Kenmogne, L.C.; Poirier, D. Reprint of in vitro and in vivo evaluation of a 3beta-androsterone derivative as inhibitor of 17beta-hydroxysteroid dehydrogenase type 3 (2015), J. Steroid Biochem. Mol. Biol., 153, 170-178.
Organisms: Homo sapiens, Rattus norvegicus, Rattus norvegicus Sprague-Dawley
Protein: HSD17B3 (P37058) [Homo sapiens]; Hsd17b3 (O54939) [Rattus norvegicus, Rattus norvegicus Sprague-Dawley]
Natural substrates and products: testosterone + NADP+ -> androstenedione + NADPH + H+ [Rattus norvegicus, Homo sapiens, Rattus norvegicus Sprague-Dawley]
Cofactors: NADP+ [Rattus norvegicus, Homo sapiens]; NADPH [Rattus norvegicus, Homo sapiens]
Inhibitors (-): (3alpha,5alpha)-3-[(2,5-dimethyl-4-{[2-(trifluoromethyl)phenyl]sulfonyl}piperazin-1-yl)methyl]-3-hydroxyandrostan-17-one (the inhibitor RM-532-105 seems to have difficulties in penetrating inside the testis and is concentrated in the testicular capsule. Therefore it is unable to inhibit the 17bets-HSD3 located inside the testis. At a higher concentration, RM-532-105 significantly decreases the level of testosterone and dihydrotestosterone in rat plasma, in vivo effects of the inhibitor in testis and plasma, detailed overview) [Rattus norvegicus]; 1-[(3R,5S,8R,9S,10S,13S,14S)-10,13-dimethyl-2',17-dioxohexadecahydro-3'H-spiro[cyclopenta[a]phenanthrene-3,5'-[1,3]oxazolidin]-3'-yl]-3-(morpholin-4-yl)propan-2-yl cyclohexanecarboxylate [Homo sapiens]; RM-532-105 [Homo sapiens]
Function: metabolism (the enzyme catalyzes the last step in the biosynthesis of the potent androgen testosterone (T), by stereoselectively reducing the C17 ketone of 4-androstene-3,17-dione (4-dione), with NADPH as cofactor) [Rattus norvegicus, Homo sapiens]
Localisation: microsome [Rattus norvegicus]
Source tissue: testis [Rattus norvegicus]
pH optimum: 7.4 (assay at) [Rattus norvegicus]
Temperature optimum: 37 °C (assay at) [Rattus norvegicus]
Cloning: gene HSD17B3, recombinant expression in HEK-293 cells [Homo sapiens]
Names used: 17beta-HSD3 [Rattus norvegicus, Homo sapiens]; 17beta-hydroxysteroid dehydrogenase type 3 [Rattus norvegicus, Homo sapiens]; HSD17B3 [Rattus norvegicus, Homo sapiens]